LL-Z1272beta biosynthetic gene cluster from Stachybotrys bisbyi (MIBiG BGC0001390)

Organism: Stachybotrys bisbyi (NCBI taxon 80385)
Biosynthetic class: NRPS, Type I; PKS
Locus: LC125467.1
Annotation: completeness unknown, quality questionable.

Compounds
- LL-Z1272beta: C23H32O3, 356.2351 Da; SMILES CC1=CC(=C(C(=C1C=O)O)C/C=C(\C)/CC/C=C(\C)/CCC=C(C)C)O; bioactivity: antibacterial at 1.2 micromolar; database ids pubchem:10405997

Genes, in cluster order
- stbA (BAV19379.1; 2220 aa, - strand): polyketide synthase. predicted role: biosynthetic; domain order PKS_KS(Iterative-KS) - PKS_AT - PKS_DH2 - PP-binding - PP-binding
- stbB (BAV19380.1; 1057 aa, - strand): NRPS-like enzyme. predicted role: biosynthetic; domain order AMP-binding - TD
- stbC (BAV19381.1; 333 aa, + strand): prenyltransferase. predicted role: biosynthetic, additional; domains ubiA

References: PMID 26972702, doi:10.1016/j.bbabio.2008.11.016